Organism: Staphylococcus aureus (strain MW2)

Member: Aconitate hydratase A, gene acnA (MW1237), UniProt P63434, EC 4.2.1.3, 4.2.1.99
  citrate = D-threo-isocitrate [RHEA:10336]
  (2S,3R)-3-hydroxybutane-1,2,3-tricarboxylate = 2-methyl-cis-aconitate + H2O [RHEA:17941]
  Cofactors: [4Fe-4S] cluster
  Evidence for the pathway: by similarity

Pathway: propanoate degradation (organic acid metabolism) in Staphylococcus aureus (strain MW2).
